Kinetic measurements of one enzymatic reaction
Oryctolagus cuniculus: retinal dehydrogenase (EC 1.2.1.36).
  forward direction; rate law Michaelis-Menten; recombinant; pH 8, 25 °C; concentration(NAD+) 0.001 M, Km(Hexanal) 3.5e-06 ± 1.1e-06 M, concentration(Hexanal) 1e-06 to 0.002 M, Vmax 2.448e-06 ± 1.072e-07 mol s^-1 g^-1

Reaction: Hexanal + NAD+ + H2O <-> NADH + Hexanoate (SABIO-RK)